ModelSEED biochemistry: EC 3.2.1 (part 3 of 6)

843 reactions.

rxn17950 | beta-galactosidase | H2O + Galactosylated-Galactose-Acceptors <=> beta D-Galactose + Non-Galactosylated-Galactose-Acceptors | EC 3.2.1.23; MetaCyc 3.2.1.23-RXN; also called S 2107; beta-D-galactanase; beta-D-galactoside galactohydrolase; beta-D-lactosidase
rxn22867 | xyloglucan XXLG oligosaccharide beta-galactosidase | H2O + XXLG xyloglucan oligosaccharide <=> beta D-Galactose + XXXG xyloglucan oligosaccharide | EC 3.2.1.23; dG'0 -3.1 +/- 0.5 kcal/mol (eQuilibrator); MetaCyc RXN-12398
rxn22868 | xyloglucan XLXG oligosaccharide beta-galactosidase | H2O + XLXG xyloglucan oligosaccharide <=> beta D-Galactose + XXXG xyloglucan oligosaccharide | EC 3.2.1.23; dG'0 -3.1 +/- 0.5 kcal/mol (eQuilibrator); MetaCyc RXN-12399
rxn22869 | xyloglucan XLLG oligosaccharide beta-galactosidase | 2 H2O + XLLG xyloglucan oligosaccharide => 2 beta D-Galactose + XXXG xyloglucan oligosaccharide | EC 3.2.1.23; MetaCyc RXN-12400
rxn30719 | KETOLACTOSE-RXN | H2O + 3-Ketolactose <=> beta-D-Glucose + 3-Keto-beta-D-galactose | EC 3.2.1.23; dG'0 -3.1 +/- 0.5 kcal/mol (eQuilibrator); KEGG R04783, R06144; MetaCyc KETOLACTOSE-RXN; also called 3-Ketolactose galactohydrolase; 3-ketolactose hydrolase; obsolete duplicate of rxn03273, rxn38162
rxn31348 | BGAL2 (beta-galactosidase 2); beta-galactosidase | H2O + G13032 <=> Galactose + G06780 | EC 3.2.1.23; also called BGAL2 (beta-galactosidase 2); beta-galactosidase; not balanced as written (CPDFORMERROR)
rxn37971 | 3.2.1.23-RXN.e | H2O + Galactosylated-Galactose-Acceptors <=> beta D-Galactose + Non-Galactosylated-Galactose-Acceptors | EC 3.2.1.23; MetaCyc 3.2.1.23-RXN; also called S 2107; beta-D-galactanase; beta-D-galactoside galactohydrolase; beta-D-lactosidase; obsolete duplicate of rxn17950
rxn38162 | 3-ketolactose hydrolase | H2O + 3-Ketolactose <=> beta-D-Glucose + 3-Keto-beta-D-galactose | EC 3.2.1.23; dG'0 -3.1 +/- 0.5 kcal/mol (eQuilibrator); KEGG R04783, R06144; MetaCyc KETOLACTOSE-RXN; also called 3-Ketolactose galactohydrolase; obsolete duplicate of rxn03273, rxn30719
rxn42621 | unnamed reaction | H2O + 3-Ketolactose => D-Glucose + 3-Keto-beta-D-galactose | EC 3.2.1.23; dG'0 -3.2 +/- 0.4 kcal/mol (eQuilibrator); MetaCyc KETOLACTOSE-RXN
rxn17951 | p-nitrophenyl-alpha-mannosidase | H2O + Alpha-D-Mannosides <=> alpha-D-Mannose + RH | EC 3.2.1.24; MetaCyc 3.2.1.24-RXN; also called 1,2-alpha-D-mannosidase; 1,2-alpha-mannosidase; alpha-D-mannopyranosidase; alpha-D-mannosidase; not balanced as written (MI:H:-1/O:-1)
rxn27556 | 3.2.1.24-RXN.g | H2O + Alpha-D-Mannosides <=> alpha-D-Mannose + RH | EC 3.2.1.24; MetaCyc 3.2.1.24-RXN; also called 1,2-alpha-D-mannosidase; 1,2-alpha-mannosidase; alpha-D-mannopyranosidase; alpha-D-mannosidase; not balanced as written (MI:H:-1/O:-1); obsolete duplicate of rxn17951
rxn41279 | unnamed reaction | H2O + Alpha-D-Mannosides <=> Alcohol + alpha-D-Mannose | EC 3.2.1.24; MetaCyc 3.2.1.24-RXN
rxn14256 | beta-D-mannoside mannohydrolase | H2O + beta-D-Mannoside <=> D-Mannose + ROH | EC 3.2.1.25; KEGG R08613
rxn15182 | beta-D-mannan hydrolases | H2O + 1,4-beta-D-Mannan <=> 2 D-Mannose | EC 3.2.1.25, 3.2.1.78; KEGG R01332; not balanced as written (MI:C:6/H:12/O:6/R:-2)
rxn15183 | beta-D-mannan hydrolases | H2O + 1,4-beta-D-Mannan <=> 2 alpha-D-Mannose | EC 3.2.1.25; KEGG R01332; not balanced as written (MI:C:6/H:12/O:6/R:-2)
rxn15184 | beta-D-mannan hydrolases | H2O + 1,4-beta-D-Mannan <=> 2 beta-D-Mannose | EC 3.2.1.25; KEGG R01332; not balanced as written (MI:C:6/H:12/O:6/R:-2)
rxn15766 | beta-D-mannoside mannohydrolase | H2O + beta-D-Mannoside <=> ROH + alpha-D-Mannose | EC 3.2.1.25; KEGG R08613
rxn15767 | beta-D-mannoside mannohydrolase | H2O + beta-D-Mannoside <=> beta-D-Mannose + ROH | EC 3.2.1.25; KEGG R08613
rxn17952 | mannase | H2O + Beta-D-Mannosides <=> beta-D-Mannose + RH | EC 3.2.1.25; MetaCyc 3.2.1.25-RXN; also called beta-D-mannosidase; beta-D-mannoside mannohydrolase; beta-mannosidase; beta-mannoside mannohydrolase; not balanced as written (MI:H:-1/O:-1)
rxn43165 | unnamed reaction | H2O + Beta-D-Mannosides <=> Alcohol + beta-D-Mannose | EC 3.2.1.25; MetaCyc 3.2.1.25-RXN
rxn01737 | Raffinose fructohydrolase | H2O + Melitose => D-Fructose + Melibiose | EC 3.2.1.26; dG'0 -6.6 +/- 1.6 kcal/mol (dGPredictor); KEGG R02410, R06100; BiGG INVRTSc, RAFH; also called invertase,; raffinose hydrolyzing enzyme
rxn02597 | Stachyose fructohydrolase | H2O + Stachyose => D-Fructose + Manninotriose | EC 3.2.1.26; dG'0 -6.3 +/- 0.6 kcal/mol (eQuilibrator); KEGG R03635, R06101
rxn02760 | Sucrose 6-phosphate fructohydrolase | H2O + 6-Phosphosucrose => D-glucose-6-phosphate + D-Fructose | EC 3.2.1.26; dG'0 -6.6 +/- 1.6 kcal/mol (dGPredictor); KEGG R03921; BiGG FFSD, FFSDr; also called beta-fructofuranosidase
rxn07045 | rxn07045 | H2O => D-glucose-6-phosphate + D-Fructose | EC 3.2.1.26; dG'0 -381.9 +/- 1.6 kcal/mol (dGPredictor); not balanced as written (MI:C:12/H:21/O:14/P:1|CI:-2)
rxn15584 | R06102 | H2O + 6-Phosphosucrose => alpha-D-Glucose 6-phosphate + beta-D-Fructose | EC 3.2.1.26; dG'0 -5.4 +/- 0.7 kcal/mol (eQuilibrator); KEGG R06102
rxn17953 | beta-fructofuranosidase | H2O + 6-Phosphosucrose => beta-D-Glucose 6-phosphate + beta-D-Fructose | EC 3.2.1.26; dG'0 -5.8 +/- 0.7 kcal/mol (eQuilibrator); MetaCyc 3.2.1.26-RXN; Rhea 33791, 33792, 33793, 33794; also called Beta-fructosidase; Invertase; Saccharase; beta-fructosidase
rxn27559 | Beta-fructosidase | H2O + 6-Phosphosucrose => beta-D-Glucose 6-phosphate + beta-D-Fructose | EC 3.2.1.26; dG'0 -5.8 +/- 0.7 kcal/mol (eQuilibrator); MetaCyc 3.2.1.26-RXN; Rhea 33791, 33792, 33793, 33794; also called Invertase; Saccharase; beta-fructofuranosidase; obsolete duplicate of rxn17953, rxn37659, rxn37660, rxn37972
rxn30018 | beta-fructofuranosidase | H2O + 6-Phosphosucrose => D-glucose-6-phosphate + D-Fructose | EC 3.2.1.26; dG'0 -6.6 +/- 1.6 kcal/mol (dGPredictor); KEGG R03921; BiGG FFSD, FFSDr; also called Sucrose 6-phosphate fructohydrolase; obsolete duplicate of rxn02760
rxn30584 | 3.2.1.26-RXN | H2O + 6-Phosphosucrose => D-Fructose + beta-D-Glucose 6-phosphate | EC 3.2.1.26, 3.2.1.26-; dG'0 -6.3 +/- 0.7 kcal/mol (eQuilibrator); also called Beta-fructofuranosidase
rxn31954 | Raffinose fructohydrolase | H2O + Melitose => D-Fructose + Melibiose | EC 3.2.1.26; dG'0 -6.6 +/- 1.6 kcal/mol (dGPredictor); KEGG R02410, R06100; BiGG INVRTSc, RAFH; also called invertase,; raffinose hydrolyzing enzyme; obsolete duplicate of rxn01737
rxn33560 | Stachyose fructohydrolase | H2O + Stachyose => D-Fructose + Manninotriose | EC 3.2.1.26; dG'0 -6.3 +/- 0.6 kcal/mol (eQuilibrator); KEGG R03635, R06101; obsolete duplicate of rxn02597
rxn33675 | Beta-fructofuranosidase | H2O + 6-Phosphosucrose => D-Fructose + beta-D-Glucose 6-phosphate | EC 3.2.1.26, 3.2.1.26-; dG'0 -6.3 +/- 0.7 kcal/mol (eQuilibrator); also called 3.2.1.26-RXN; obsolete duplicate of rxn30584, rxn33684, rxn33690
rxn33684 | Beta-fructofuranosidase | H2O + 6-Phosphosucrose => D-Fructose + beta-D-Glucose 6-phosphate | EC 3.2.1.26, 3.2.1.26-; dG'0 -6.3 +/- 0.7 kcal/mol (eQuilibrator); also called 3.2.1.26-RXN; obsolete duplicate of rxn30584, rxn33675, rxn33690
rxn33690 | Beta-fructofuranosidase | H2O + 6-Phosphosucrose => D-Fructose + beta-D-Glucose 6-phosphate | EC 3.2.1.26, 3.2.1.26-; dG'0 -6.3 +/- 0.7 kcal/mol (eQuilibrator); also called 3.2.1.26-RXN; obsolete duplicate of rxn30584, rxn33675, rxn33684
rxn37659 | Beta-fructosidase | H2O + 6-Phosphosucrose => beta-D-Glucose 6-phosphate + beta-D-Fructose | EC 3.2.1.26; dG'0 -5.8 +/- 0.7 kcal/mol (eQuilibrator); MetaCyc 3.2.1.26-RXN; Rhea 33791, 33792, 33793, 33794; also called Invertase; Saccharase; beta-fructofuranosidase; obsolete duplicate of rxn17953, rxn27559, rxn37660, rxn37972
rxn37660 | Beta-fructosidase | H2O + 6-Phosphosucrose => beta-D-Glucose 6-phosphate + beta-D-Fructose | EC 3.2.1.26; dG'0 -5.8 +/- 0.7 kcal/mol (eQuilibrator); MetaCyc 3.2.1.26-RXN; Rhea 33791, 33792, 33793, 33794; also called Invertase; Saccharase; beta-fructofuranosidase; obsolete duplicate of rxn17953, rxn27559, rxn37659, rxn37972
rxn37972 | beta-fructofuranosidase | H2O + 6-Phosphosucrose => beta-D-Glucose 6-phosphate + beta-D-Fructose | EC 3.2.1.26; dG'0 -5.8 +/- 0.7 kcal/mol (eQuilibrator); MetaCyc 3.2.1.26-RXN; Rhea 33791, 33792, 33793, 33794; also called Beta-fructosidase; Invertase; Saccharase; beta-fructosidase; obsolete duplicate of rxn17953, rxn27559, rxn37659, rxn37660
rxn41127 | unnamed reaction | H2O + Sucrose => D-Glucose + beta-D-Fructose | EC 3.2.1.26, 3.2.1.48; dG'0 -5.2 +/- 0.5 kcal/mol (eQuilibrator); MetaCyc 3.2.1.48-RXN
rxn00007 | alpha,alpha-trehalose glucohydrolase | H2O + TRHL => 2 D-Glucose | EC 3.2.1.28; dG'0 -2.8 +/- 0.1 kcal/mol (openTECR); KEGG R00010, R06103; BiGG ATH1, NTH1, NTH2, TREH, TREHe, TREHpp; also called alpha,alpha-trehalase
rxn15001 | alpha,alpha-trehalase (glc-B) | H2O + TRHL <=> 2 beta-D-Glucose | EC 3.2.1.28; dG'0 -2.8 +/- 0.1 kcal/mol (openTECR); also called Alpha,alpha-trehalase; Trehalase; alpha,alpha-trehalase
rxn15002 | R06103 | H2O + TRHL <=> 2 alpha-D-Glucose | EC 3.2.1.28; dG'0 -2.8 +/- 0.1 kcal/mol (openTECR); KEGG R00010, R06103; also called alpha,alpha-trehalose glucohydrolase
rxn27381 | alpha,alpha-trehalose glucohydrolase | H2O + TRHL <=> beta-D-Glucose + alpha-D-Glucose | EC 3.2.1.28; dG'0 -2.8 +/- 0.1 kcal/mol (openTECR); MetaCyc TREHALA-RXN; Rhea 32675, 32676, 32677, 32678; also called alpha,alpha-trehalase; trehalase
rxn27382 | alpha,alpha-trehalose glucohydrolase | H2O + TRHL <=> beta-D-Glucose + alpha-D-Glucose | EC 3.2.1.28; dG'0 -2.8 +/- 0.1 kcal/mol (openTECR); MetaCyc TREHALA-RXN; Rhea 32675, 32676, 32677, 32678; also called alpha,alpha-trehalase; trehalase; obsolete duplicate of rxn27381
rxn29921 | Trehalase | H2O + TRHL <=> 2 beta-D-Glucose | EC 3.2.1.28; dG'0 -2.8 +/- 0.1 kcal/mol (openTECR); also called Alpha,alpha-trehalase; alpha,alpha-trehalase; alpha,alpha-trehalase (glc-B); obsolete duplicate of rxn15001, rxn31094, rxn32301
rxn29977 | alpha,alpha-trehalase (periplasm) | H2O + TRHL => 2 D-Glucose | EC 3.2.1.28; dG'0 -2.8 +/- 0.1 kcal/mol (openTECR); KEGG R00010, R06103; BiGG ATH1, NTH1, NTH2, TREH, TREHe, TREHpp; also called alpha,alpha-Trehalose glucohydrolase; alpha,alpha-trehalase; alpha,alpha-trehalose glucohydrolase; obsolete duplicate of rxn00007, rxn30219, rxn30442
rxn30219 | alpha,alpha-trehalase | H2O + TRHL => 2 D-Glucose | EC 3.2.1.28; dG'0 -2.8 +/- 0.1 kcal/mol (openTECR); KEGG R00010, R06103; BiGG ATH1, NTH1, NTH2, TREH, TREHe, TREHpp; also called alpha,alpha-Trehalose glucohydrolase; alpha,alpha-trehalose glucohydrolase; obsolete duplicate of rxn00007, rxn29977, rxn30442
rxn30442 | alpha,alpha-trehalase (vacuolar) | H2O + TRHL => 2 D-Glucose | EC 3.2.1.28; dG'0 -2.8 +/- 0.1 kcal/mol (openTECR); KEGG R00010, R06103; BiGG ATH1, NTH1, NTH2, TREH, TREHe, TREHpp; also called alpha,alpha-Trehalose glucohydrolase; alpha,alpha-trehalase; alpha,alpha-trehalose glucohydrolase; obsolete duplicate of rxn00007, rxn29977, rxn30219
rxn31094 | TREHALA-RXN | H2O + TRHL <=> 2 beta-D-Glucose | EC 3.2.1.28; dG'0 -2.8 +/- 0.1 kcal/mol (openTECR); also called Alpha,alpha-trehalase; Trehalase; alpha,alpha-trehalase; alpha,alpha-trehalase (glc-B); obsolete duplicate of rxn15001, rxn29921, rxn32301
rxn32301 | Alpha,alpha-trehalase | H2O + TRHL <=> 2 beta-D-Glucose | EC 3.2.1.28; dG'0 -2.8 +/- 0.1 kcal/mol (openTECR); also called Trehalase; alpha,alpha-trehalase (glc-B); obsolete duplicate of rxn15001, rxn29921, rxn31094
rxn03387 | Bilirubin beta-diglucuronide glucuronosohydrolase | 2 H2O + 4 H+ + Bilirubin-bisglucuronoside <=> 2 Glucuronate + D-Urobilinogen | EC 3.2.1.31; not balanced as written (CI:-6)
rxn06005 | beta-D-glucuronoside glucuronosohydrolase | H2O + Glucuronide <=> Alcohol + Glucuronate | EC 3.2.1.31; KEGG R01478; Rhea 17633, 17634, 17635, 17636
rxn07614 | rxn07614 | H2O => Glucuronate | EC 3.2.1.31; not balanced as written (MI:C:6/H:7/O:6|CI:-1)
rxn11513 | beta-D-glucuronoside glucuronosohydrolase | Glucuronate + Luteolin 7-O-beta-D-diglucuronide => H2O + Luteolin 7-O-[beta-D-glucuronosyl-(1->2)-beta-D-glucuronide]-4'-O-beta-D- glucuronide | EC 3.2.1.31; dG'0 -13.8 +/- 0.5 kcal/mol (eQuilibrator); KEGG R08127
rxn11788 | SN38 glucuronide glucuronosohydrolase | Glucuronate + SN-38 => H2O + SN-38G | EC 3.2.1.31; dG'0 -14.0 +/- 0.5 kcal/mol (eQuilibrator); KEGG R08260
rxn15210 | beta-D-glucuronoside glucuronosohydrolase | H2O + Glucuronide <=> Alcohol + beta-D-Glucuronic acid | EC 3.2.1.31; KEGG R01478
rxn15725 | beta-D-glucuronoside glucuronosohydrolase | beta-D-Glucuronic acid + Luteolin 7-O-beta-D-diglucuronide => H2O + Luteolin 7-O-[beta-D-glucuronosyl-(1->2)-beta-D-glucuronide]-4'-O-beta-D- glucuronide | EC 3.2.1.31; dG'0 -13.7 +/- 0.4 kcal/mol (eQuilibrator); KEGG R08127; MetaCyc RXN-15289; also called luteolin triglucoronide beta-glucuronidase
rxn15727 | SN38 glucuronide glucuronosohydrolase | beta-D-Glucuronic acid + SN-38 => H2O + SN-38G | EC 3.2.1.31; dG'0 -13.9 +/- 0.4 kcal/mol (eQuilibrator); KEGG R08260
rxn19229 | beta-D-glucuronoside glucuronosohydrolase | H2O + Beta-D-Glucuronides <=> Alcohols + GLUCURONATE | EC 3.2.1.31; MetaCyc BETA-GLUCURONID-RXN; also called beta-glucuronidase; beta-glucuronide glucuronohydrolase glucuronidase; exo-beta-D-glucuronidase; ketodase
rxn41462 | unnamed reaction | H2O + Beta-D-Glucuronides <=> Glucuronate + Alcohols | EC 3.2.1.31; MetaCyc BETA-GLUCURONID-RXN
rxn17954 | endo-1,3-beta-xylanase | 13-BETA-D-XYLANS <=> 1-3-D-xylooligosaccharides | EC 3.2.1.32; MetaCyc 3.2.1.32-RXN; also called 1,3-beta-D-xylan xylanohydrolase; 1,3-beta-xylanase; 1,3-xylanase; 3-beta-D-xylan xylanohydrolase
rxn17955 | endo-1,3-beta-xylanase | 13-BETA-D-XYLANS <=> 1-3-D-xylooligosaccharides | EC 3.2.1.32; MetaCyc 3.2.1.32-RXN; also called 1,3-beta-D-xylan xylanohydrolase; 1,3-beta-xylanase; 1,3-xylanase; 3-beta-D-xylan xylanohydrolase; obsolete duplicate of rxn17954
rxn45273 | unnamed reaction | H2O + 13-BETA-D-XYLANS <=> (1,3)-beta-xylobiose + (1,3)-beta-xylotriose + (1,3)-beta-xylotetraose | EC 3.2.1.32; MetaCyc 3.2.1.32-RXN; not balanced as written (MI:C:30/H:52/O:25/R:-2)
rxn06094 | Dextrin 6-alpha-D-glucanohydrolase | H2O + Starch <=> D-Glucose + Amylose | EC 3.2.1.33; KEGG R02109
rxn15590 | R06158 | H2O + Dextrin <=> Amylose + alpha-D-Glucose | EC 3.2.1.33; KEGG R06158
rxn17956 | glycogen phosphorylase-limit dextrin 6-alpha-glucohydrolase | H2O + Truncated-Limit-Dextrins <=> beta-D-Glucose + CPD0-1027 | EC 3.2.1.33; MetaCyc 3.2.1.33-RXN; also called amylo-1,6-glucosidase; amylo-alpha-1,6-glucosidase; amylopectin 1,6-glucosidase; dextrin 6-alpha-D-glucosidase; not balanced as written (MI:C:-6/H:-10/O:-5)
rxn41637 | unnamed reaction | H2O + Truncated-Limit-Dextrins <=> D-Glucose + CPD0-1027 | EC 3.2.1.33; MetaCyc 3.2.1.33-RXN; not balanced as written (MI:C:-6/H:-10/O:-5)
rxn07615 | rxn07615 | H2O <=> GalNAc | EC 3.2.1.35; not balanced as written (CPDFORMERROR)
rxn07616 | rxn07616 | H2O => N-Acetylgalactosamine 4-sulfate | EC 3.2.1.35; not balanced as written (MI:C:8/H:12/N:1/O:8/S:1|CI:-1)
rxn17957 | hyaluronoglucosaminidase | H2O + Hyaluronan <=> Hyaluronate | EC 3.2.1.35; MetaCyc 3.2.1.35-RXN; also called chondroitinase; chondroitinase I; hyaluronate 4-glycanohydrolase; hyaluronidase; not balanced as written (MI:C:-14/H:-20/N:-1/O:-12/R:-2|CI:1)
rxn17958 | hyaluronoglucosaminidase | H2O + Hyaluronan <=> Hyaluronate | EC 3.2.1.35; MetaCyc 3.2.1.35-RXN; also called chondroitinase; chondroitinase I; hyaluronate 4-glycanohydrolase; hyaluronidase; not balanced as written (MI:C:-14/H:-20/N:-1/O:-12/R:-2|CI:1); obsolete duplicate of rxn17957, rxn37974
rxn21994 | hyaluronoglucosaminidase | H2O + Dermatan-Sulfate <=> Dermatan-sulfate-disaccharides | EC 3.2.1.35; MetaCyc RXN-11618; also called hyaluronidase; hyaluronoglucosaminidase 4; not balanced as written (MI:C:-40/H:-58/N:-2/O:-39/R:-3/S:-2|CI:3)
rxn21995 | hyaluronoglucosaminidase | H2O + Dermatan-Sulfate <=> Dermatan-sulfate-disaccharides | EC 3.2.1.35; MetaCyc RXN-11618; also called hyaluronidase; hyaluronoglucosaminidase 4; not balanced as written (MI:C:-40/H:-58/N:-2/O:-39/R:-3/S:-2|CI:3); obsolete duplicate of rxn21994, rxn38346
rxn21996 | RXN-11620.c | H2O + Chondroitin-sulfates <=> Chondroitin-sulfate-disaccharides | EC 3.2.1.35; MetaCyc RXN-11620; not balanced as written (MI:O:-1/R:-2)
rxn21997 | RXN-11620.l | H2O + Chondroitin-sulfates <=> Chondroitin-sulfate-disaccharides | EC 3.2.1.35; MetaCyc RXN-11620; not balanced as written (MI:O:-1/R:-2); obsolete duplicate of rxn21996, rxn38347
rxn37974 | 3.2.1.35-RXN.n | H2O + Hyaluronan <=> Hyaluronate | EC 3.2.1.35; MetaCyc 3.2.1.35-RXN; also called chondroitinase; chondroitinase I; hyaluronate 4-glycanohydrolase; hyaluronidase; not balanced as written (MI:C:-14/H:-20/N:-1/O:-12/R:-2|CI:1); obsolete duplicate of rxn17957, rxn17958
rxn38346 | hyaluronoglucosaminidase | H2O + Dermatan-Sulfate <=> Dermatan-sulfate-disaccharides | EC 3.2.1.35; MetaCyc RXN-11618; also called hyaluronidase; hyaluronoglucosaminidase 4; not balanced as written (MI:C:-40/H:-58/N:-2/O:-39/R:-3/S:-2|CI:3); obsolete duplicate of rxn21994, rxn21995
rxn38347 | RXN-11620.n | H2O + Chondroitin-sulfates <=> Chondroitin-sulfate-disaccharides | EC 3.2.1.35; MetaCyc RXN-11620; not balanced as written (MI:O:-1/R:-2); obsolete duplicate of rxn21996, rxn21997
rxn17959 | hyaluronidase | H2O + Hyaluronan <=> hyaluronate beta1,4 oligosaccharide | EC 3.2.1.36; MetaCyc 3.2.1.36-RXN; also called glucuronoglucosaminoglycan hyaluronate lyase; hyaluronate 3-glycanohydrolase; hyaluronoglucuronidase; orgelase; not balanced as written (MI:O:-1/R:-2)
rxn06000 | D-xylose xylohydrolase | H2O => Xylose | EC 3.2.1.37; dG'0 -48.8 +/- 1.7 kcal/mol (dGPredictor); KEGG R01433, R04937; not balanced as written (MI:C:-5/H:-8/O:-4)
rxn09995 | R06203 | H2O + 1,4-beta-D-Xylan <=> Xylose | EC 3.2.1.37; KEGG R06203; also called xylan 1,4-beta-xylosidase; not balanced as written (MI:R:-2)
rxn15193 | D-xylose xylohydrolase | H2O => alpha-D-Xylose | EC 3.2.1.37; KEGG R01433; not balanced as written (MI:C:-5/H:-8/O:-4)
rxn15194 | D-xylose xylohydrolase | H2O => beta-D-Xylose | EC 3.2.1.37; KEGG R01433; not balanced as written (MI:C:-5/H:-8/O:-4)
rxn15600 | R06203 | alpha-D-Xylose <=> H2O + 1,4-beta-D-Xylan | EC 3.2.1.37; KEGG R06203; not balanced as written (MI:R:2)
rxn15601 | R06203 | beta-D-Xylose <=> H2O + 1,4-beta-D-Xylan | EC 3.2.1.37; KEGG R06203; not balanced as written (MI:R:2)
rxn17960 | exo-1,4-beta-xylosidase | H2O + 1-4-D-xylooligosaccharides <=> beta-D-Xylose | EC 3.2.1.37; MetaCyc 3.2.1.37-RXN; also called 1,4-beta-D-xylan xylohydrolase; 4-beta-D-xylan xylohydrolase; beta-D-xylopyranosidase; beta-xylosidase; not balanced as written (MI:C:-15/H:-24/O:-13/R:-2)
rxn17961 | beta-D-fucoside fucohydrolase | H2O + Beta-D-fucosides <=> beta-D-Fucose + RH | EC 3.2.1.38; MetaCyc 3.2.1.38-RXN; also called beta-D-fucosidase; beta-fucosidase; not balanced as written (MI:H:-1/O:-1)
rxn40644 | unnamed reaction | H2O + Beta-D-fucosides <=> Alcohol + beta-D-Fucose | EC 3.2.1.38; MetaCyc 3.2.1.38-RXN
rxn09611 | R06204 | H2O + 1,3-beta-Glucan <=> D-Glucose | EC 3.2.1.39; KEGG R06204; BiGG 13BGH, 13BGHe; also called Endo-1,3-beta-glucan glucohydrase; Exo-1,3-beta-glucan glucohydrase; not balanced as written (MI:R:-2)
rxn15603 | R06204 | H2O + 1,3-beta-Glucan <=> beta-D-Glucose | EC 3.2.1.39; KEGG R06204; not balanced as written (MI:R:-2)
rxn39070 | Exo-1,3-beta-glucan glucohydrase | H2O + 1,3-beta-Glucan <=> D-Glucose | EC 3.2.1.39; KEGG R06204; BiGG 13BGH, 13BGHe; also called Endo-1,3-beta-glucan glucohydrase; not balanced as written (MI:R:-2); obsolete duplicate of rxn09611
rxn17962 | alpha-L-rhamnosidase N | H2O + Alpha-L-Rhamnosides <=> alpha-L-Rhamnose + RH | EC 3.2.1.40; MetaCyc 3.2.1.40-RXN; also called alpha-L-rhamnosidase; alpha-L-rhamnosidase T; alpha-L-rhamnoside rhamnohydrolase; not balanced as written (MI:H:-1/O:-1)
rxn41594 | unnamed reaction | H2O + Alpha-L-Rhamnosides <=> beta-L-Rhamnose + Non-Rhamonsylated-Rhamnosyl-Acceptors | EC 3.2.1.40; MetaCyc 3.2.1.40-RXN
rxn22763 | pullulanase | H2O + Pullulans <=> Amylotriose | EC 3.2.1.41; MetaCyc RXN-12302; also called R-enzyme; alpha-dextrin endo-1,6-alpha-glucosidase; amylopectin 6-glucanohydrolase; bacterial debranching enzyme; not balanced as written (MI:C:-36/H:-60/O:-31/R:-2)
rxn23743 | pullulanase | H2O + Large-branched-glucans <=> Long-linear-glucans | EC 3.2.1.41; MetaCyc RXN-1824; also called R-enzyme; a-dextrin endo-1,6-a-glucosidase; alpha-dextrin endo-1,6-alpha-glucosidase; amylopectin 6-glucanohydrolase; not balanced as written (CPDFORMERROR)
rxn28260 | pullulanase | H2O + Large-branched-glucans <=> Long-linear-glucans | EC 3.2.1.41; MetaCyc RXN-1824; also called R-enzyme; a-dextrin endo-1,6-a-glucosidase; alpha-dextrin endo-1,6-alpha-glucosidase; amylopectin 6-glucanohydrolase; not balanced as written (CPDFORMERROR); obsolete duplicate of rxn23743
rxn42173 | unnamed reaction | H2O + Large-branched-glucans <=> 2 Long-linear-glucans | EC 3.2.1.41; MetaCyc RXN-1824; not balanced as written (CPDFORMERROR)
rxn00243 | GDP-glucose glucohydrolase | H2O + GDP-glucose => D-Glucose + GDP + H+ | EC 3.2.1.42; dG'0 -8.2 +/- 1.6 kcal/mol (dGPredictor); KEGG R00337; MetaCyc GDP-GLUCOSIDASE-RXN; Rhea 15049, 15050, 15051, 15052; also called GDPglucose glucohydrolase
rxn15038 | GDP-glucose glucohydrolase | H2O + GDP-glucose => GDP + H+ + beta-D-Glucose | EC 3.2.1.42; KEGG R00337; MetaCyc GDP-GLUCOSIDASE-RXN; also called GDP-glucosidase; guanosine diphosphate D-glucose glucohydrolase; guanosine diphosphoglucosidase
rxn15039 | GDP-glucose glucohydrolase | H2O + GDP-glucose => GDP + H+ + alpha-D-Glucose | EC 3.2.1.42; KEGG R00337
rxn17963 | beta-L-rhamnoside rhamnohydrolase | H2O + Beta-L-Rhamnosides <=> beta-L-Rhamnose + RH | EC 3.2.1.43; MetaCyc 3.2.1.43-RXN; also called beta-L-rhamnosidase; not balanced as written (MI:H:-1/O:-1)
rxn46105 | unnamed reaction | H2O + Beta-L-Rhamnosides <=> beta-L-Rhamnose + Non-Rhamonsylated-Rhamnosyl-Acceptors | EC 3.2.1.43; MetaCyc 3.2.1.43-RXN
rxn17964 | poly[(1->2)-alpha-L-fucoside-4-sulfate] glycanohydrolase | H2O + Fucoidans <=> Fucoses + Oligosaccharides + a-fucose-sulfate | EC 3.2.1.44; MetaCyc 3.2.1.44-RXN; also called alpha-L-fucosidase; fucoidanase; poly(1,2-alpha-L-fucoside-4-sulfate) glycanohydrolase; not balanced as written (CPDFORMERROR)
rxn43790 | unnamed reaction | H2O + Fucoidans <=> Fucoses + a-fucose-sulfate | EC 3.2.1.44; MetaCyc 3.2.1.44-RXN; not balanced as written (CPDFORMERROR)
rxn01089 | D-Glucosyl-N-acylsphingosine glucohydrolase | H2O + Glucocerebroside <=> D-Glucose + Ceramide | EC 3.2.1.45, 3.2.1.62; KEGG R01498; MetaCyc GLUCOSYLCERAMIDASE-RXN
rxn15217 | D-Glucosyl-N-acylsphingosine glucohydrolase | H2O + Glucocerebroside <=> Ceramide + beta-D-Glucose | EC 3.2.1.45; KEGG R01498
rxn15218 | D-Glucosyl-N-acylsphingosine glucohydrolase | H2O + Glucocerebroside <=> Ceramide + alpha-D-Glucose | EC 3.2.1.45; KEGG R01498
rxn19817 | glucocerebrosidase | H2O + Glucosyl-Cermaides <=> beta-D-Glucose + Ceramides | EC 3.2.1.45; MetaCyc GLUCOSYLCERAMIDASE-RXN; also called D-glucosyl-N-acylsphingosine glucohydrolase; GlcCer-beta-glucosidase; beta-D-glucocerebrosidase; beta-glucosylceramidase; not balanced as written (MI:C:-15/H:-29/R:1)
rxn38120 | GLUCOSYLCERAMIDASE-RXN.e | H2O + Glucosyl-Ceramides <=> beta-D-Glucose + SPHINGOSINE-CERAMIDES | EC 3.2.1.45; not balanced as written (CPDFORMERROR)
rxn01091 | D-galactosyl-N-acylsphingosine galactohydrolase | H2O + Cerebroside <=> Galactose + Ceramide | EC 3.2.1.46, 3.2.1.62; KEGG R03617
rxn02582 | D-galactosyl-N-acylsphingosine galactohydrolase | H2O + Cerebroside <=> Ceramide + beta D-Galactose | EC 3.2.1.46; KEGG R03617
rxn15414 | D-galactosyl-N-acylsphingosine galactohydrolase | H2O + Cerebroside <=> Ceramide + alpha-D-Galactose | EC 3.2.1.46; KEGG R03617
rxn19750 | galactosylcerebrosidase | H2O + A-GALACTOSYLCERAMIDE <=> beta D-Galactose + Ceramides | EC 3.2.1.46; MetaCyc GALACTOSYLCERAMIDASE-RXN; also called D-galactosyl-N-acylsphingosine galactohydrolase; beta-galactocerebrosidase; beta-galactosylceramidase; ceramide galactosidase; not balanced as written (MI:C:-15/H:-29/R:1)
rxn43529 | unnamed reaction | H2O + A-GALACTOSYLCERAMIDE <=> Galactose + Ceramide | EC 3.2.1.46; MetaCyc GALACTOSYLCERAMIDASE-RXN
rxn02492 | D-Galactosyl-D-galactosyl-D-glucosyl-N-acylsphingosine | H2O + D-Galactosyl-D-galactosyl-D-glucosyl-N-acylsphingosine <=> Galactose + LacCer | EC 3.2.1.47; also called galactohydrolase
rxn17965 | trihexosylceramide alpha-galactosidase | H2O + D-GALACTOSYL-D-GALACTOSYL-D-GLUCOSYL-N-A <=> beta D-Galactose + Lactosyl-Ceramides | EC 3.2.1.47; MetaCyc 3.2.1.47-RXN; also called alpha-D-galactosyl-(1->4)-beta-D-galactosyl-(1->4)-beta-D-glucosyl-(1&harr,1)-ceramide galactohydrolase; ceramide trihexosidase; ceramidetrihexosidase; ceramidetrihexoside alpha-galactosidase
rxn42968 | unnamed reaction | H2O + Trihexosylceramide <=> Galactose + Lactosyl-Ceramides | EC 3.2.1.47; MetaCyc 3.2.1.47-RXN
rxn02921 | alpha-N-Acetyl-D-galactosaminide N-acetylgalactosaminohydrolase | N-Acetyl-D-chondrosamine + Globoside <=> H2O + Forssman hapten | EC 3.2.1.49; KEGG R04183
rxn07001 | rxn07001 | H2O => N-Acetyl-D-chondrosamine | EC 3.2.1.49, 3.2.1.52; not balanced as written (MI:C:8/H:13/N:1/O:5)
rxn15450 | alpha-N-Acetyl-D-galactosaminide N-acetylgalactosaminohydrolase | Globoside + N-Acetyl-beta-D-galactosamine <=> H2O + Forssman hapten | EC 3.2.1.49; KEGG R04183
rxn17966 | alpha-N-acetyl-D-galactosaminide N-acetylgalactosaminohydrolase | H2O + N-acetyl-a-D-glucosaminyl-glycoproteins <=> N-Acetyl-D-chondrosamine + General-Glycoprotein-Substrates | EC 3.2.1.49; MetaCyc 3.2.1.49-RXN; also called N-acetyl-alpha-D-galactosaminidase; N-acetyl-alpha-galactosaminidase; alpha-GalNAcase; alpha-N-acetylgalactosaminidase; not balanced as written (CPDFORMERROR)
rxn17967 | alpha-N-acetyl-D-galactosaminide N-acetylgalactosaminohydrolase | H2O + N-acetyl-a-D-glucosaminyl-glycoproteins <=> N-Acetyl-D-chondrosamine + General-Glycoprotein-Substrates | EC 3.2.1.49; MetaCyc 3.2.1.49-RXN; also called N-acetyl-alpha-D-galactosaminidase; N-acetyl-alpha-galactosaminidase; alpha-GalNAcase; alpha-N-acetylgalactosaminidase; not balanced as written (CPDFORMERROR); obsolete duplicate of rxn17966
rxn45315 | unnamed reaction | H2O + Core6 <=> N-Acetyl-D-chondrosamine + D-Gal-NAc--Glycoproteins | EC 3.2.1.49; MetaCyc 3.2.1.49-RXN
rxn17968 | N-acetyl-alpha-D-glucosaminidase | H2O + ALPHA_ACETYLGLUCOSAMINIDES <=> N-acetyl-alpha-D-glucosamine + RH | EC 3.2.1.50; MetaCyc 3.2.1.50-RXN; also called N-acetyl-alpha-glucosaminidase; alpha-D-2-acetamido-2-deoxyglucosidase; alpha-N-acetyl-D-glucosaminide N-acetylglucosaminohydrolase; alpha-N-acetylglucosaminidase; not balanced as written (MI:H:-1/O:-1)
rxn31351 | alpha-N-acetylglucosaminidase family / NAGLU family | H2O + G13038 <=> N-Acetyl-D-glucosamine + G13039 | EC 3.2.1.50; not balanced as written (CPDFORMERROR)
rxn47483 | unnamed reaction | H2O + ALPHA_ACETYLGLUCOSAMINIDES <=> Alcohol + N-acetyl-alpha-D-glucosamine | EC 3.2.1.50; MetaCyc 3.2.1.50-RXN
rxn06328 | alpha-L-fucoside fucohydrolase | H2O + alpha-L-Fucoside <=> Alcohol + L-Fucose | EC 3.2.1.51; KEGG R03162
rxn19147 | alpha-L-fucoside fucohydrolase | H2O + alpha-L-Fucoside <=> L-Fucose + Alcohols | EC 3.2.1.51; MetaCyc ALPHA-L-FUCOSIDASE-RXN; also called alpha-L-fucosidase; alpha-fucosidase
rxn43462 | unnamed reaction | H2O + XLFG xyloglucan oligosaccharide <=> L-Fucose + XLLG xyloglucan oligosaccharide | EC 3.2.1.51; dG'0 -3.0 +/- 0.6 kcal/mol (eQuilibrator); MetaCyc RXN-19379
rxn00016 | chitobiose N-acetylglucosaminohydrolase | H2O + Chitobiose => 2 N-Acetyl-D-glucosamine | EC 3.2.1.52; KEGG R00022; MetaCyc RXN-12625; BiGG HXAD; Rhea 30671, 30672, 30673, 30674; also called Hexosaminidase; N,N'-diacetylchitobiose beta-N-acetylglucosaminidase
rxn02495 | beta-D-Galactosyl-1,4-beta-D-glucosylceramide N-acetylhexosaminohydrolase | H2O + GA2 <=> N-Acetyl-D-chondrosamine + LacCer | EC 3.2.1.52; KEGG R03492, R06001; also called N-acetylhexosaminohydrolase; beta-D-Galactosyl-1,4-beta-D-glucosylceramide
rxn02922 | Trihexosylceramide N-acetylhexosaminohydrolase | N-Acetyl-D-chondrosamine + Trihexosylceramide <=> H2O + Globoside | EC 3.2.1.52; KEGG R04184
rxn06737 | N-Acetyl-D-galactosaminyl-(N-acetylneuraminyl)-D-galactosyl-D- glucosylceramide N-acetylhexosaminohydrolase | H2O + GM2 <=> N-Acetyl-D-chondrosamine + GM3 | EC 3.2.1.52; KEGG R04586, R06004; also called N-Acetyl-D-galactosaminyl-(N-acetylneuraminyl)-D-galactosyl-D-; glucosylceramide N-acetylhexosaminohydrolase
rxn07061 | rxn07061 | H2O => 2 N-Acetyl-D-glucosamine | EC 3.2.1.52; not balanced as written (MI:C:16/H:28/N:2/O:11)
rxn15005 | chitobiose N-acetylglucosaminohydrolase | H2O + Chitobiose => 2 N-Acetyl-beta-D-glucosamine | EC 3.2.1.52; dG'0 -3.1 +/- 0.5 kcal/mol (eQuilibrator); KEGG R00022
rxn15406 | beta-D-Galactosyl-1,4-beta-D-glucosylceramide N-acetylhexosaminohydrolase | H2O + GA2 <=> LacCer + N-Acetyl-beta-D-galactosamine | EC 3.2.1.52; KEGG R03492, R06001; Rhea 48452, 48453, 48454, 48455
rxn15451 | Trihexosylceramide N-acetylhexosaminohydrolase | Trihexosylceramide + N-Acetyl-beta-D-galactosamine <=> H2O + Globoside | EC 3.2.1.52; KEGG R04184; Rhea 48036, 48037, 48038, 48039
rxn15478 | N-Acetyl-D-galactosaminyl-(N-acetylneuraminyl)-D-galactosyl-D- glucosylceramide N-acetylhexosaminohydrolase | H2O + GM2 <=> N-Acetyl-beta-D-galactosamine + GM3 | EC 3.2.1.52; KEGG R04586, R06004; Rhea 47940, 47941, 47942, 47943
rxn17969 | N-acetyl-beta-hexosaminidase | H2O + N-Acetyl-beta-D-Hexosaminides <=> N-acetyl-beta-D-hexosamines + RH | EC 3.2.1.52; MetaCyc 3.2.1.52-RXN; also called N-acetyl-beta-D-hexosaminidase; N-acetylhexosaminidase; beta-D-N-acetylhexosaminidase; beta-D-hexosaminidase; not balanced as written (MI:H:-1/O:-1)
rxn17970 | N-acetyl-beta-hexosaminidase | H2O + N-Acetyl-beta-D-Hexosaminides <=> N-acetyl-beta-D-hexosamines + RH | EC 3.2.1.52; MetaCyc 3.2.1.52-RXN; also called N-acetyl-beta-D-hexosaminidase; N-acetylhexosaminidase; beta-D-N-acetylhexosaminidase; beta-D-hexosaminidase; not balanced as written (MI:H:-1/O:-1); obsolete duplicate of rxn17969, rxn37975
rxn21998 | RXN-11622.c | H2O + N-ACETYL-D-GALACTOSALAMINYL-R <=> N-Acetyl-beta-D-galactosamine + Glycans | EC 3.2.1.52; MetaCyc RXN-11622; not balanced as written (CPDFORMERROR)
rxn21999 | RXN-11622.l | H2O + N-ACETYL-D-GALACTOSALAMINYL-R <=> N-Acetyl-beta-D-galactosamine + Glycans | EC 3.2.1.52; MetaCyc RXN-11622; not balanced as written (CPDFORMERROR); obsolete duplicate of rxn21998, rxn38348
rxn23055 | N,N'-diacetylchitobiose beta-N-acetylglucosaminidase | H2O + Chitobiose => 2 N-Acetyl-D-glucosamine | EC 3.2.1.52; KEGG R00022; MetaCyc RXN-12625; BiGG HXAD; Rhea 30671, 30672, 30673, 30674; also called Hexosaminidase; chitobiose N-acetylglucosaminohydrolase; obsolete duplicate of rxn00016